ITGA2b-ITGB3-CD9-GP1b-CD47 complex

Organism: Homo sapiens

Subunits:
Leukocyte surface antigen CD47 (CD47, UniProt Q08722). Has a role in both cell adhesion by acting as an adhesion receptor for THBS1 on platelets, and in the modulation of integrins. Plays an important role in memory formation and synaptic plasticity in the hippocampus (By similarity). Receptor for SIRPA, binding to which prevents maturation of immature dendritic cells and inhibits cytokine production by mature dendritic cells. Interaction with SIRPG mediates cell-cell adhesion, enhances superantigen-dependent T-cell-mediated proliferation and costimulates T-cell activation. May play a role in membrane transport and/or integrin dependent signal transduction. May prevent premature elimination of red blood cells. May be involved in membrane permeability changes induced following virus infection.
CD9 antigen (CD9, UniProt P21926). Involved in platelet activation and aggregation. Regulates paranodal junction formation. Involved in cell adhesion, cell motility and tumor metastasis. Required for sperm-egg fusion.
Integrin alpha-IIb (ITGA2B, UniProt P08514). Integrin alpha-IIb/beta-3 is a receptor for fibronectin, fibrinogen, plasminogen, prothrombin, thrombospondin and vitronectin. It recognizes the sequence R-G-D in a wide array of ligands. It recognizes the sequence H-H-L-G-G-G-A-K-Q-A-G-D-V in fibrinogen gamma chain. Following activation integrin alpha- IIb/beta-3 brings about platelet/platelet interaction through binding of soluble fibrinogen. This step leads to rapid platelet aggregation which physically plugs ruptured endothelial cell surface
Integrin beta-3 (ITGB3, UniProt P05106)